Rv0042c regulon
Mycobacterium tuberculosis H37Rv, Abasy Atlas

Regulator gene: transcriptional regulator

Targets (4):
- gca, GDP-mannose 4,6-dehydratase: weak evidence
- PE31, PE family protein PE31: weak evidence
- ppe66, PPE family protein PPE66: weak evidence
- Rv0830, S-adenosylmethionine-dependent methyltransferase: weak evidence
